Ortholog: outer membrane protein IcsA
KEGG ortholog K12679
Symbol: icsA, virG

## Pathways
  Shigellosis (map05131)

## Functional classification
  KEGG Orthology (KO) > Brite Hierarchies > Protein families: signaling and cellular processes > Transporters
  KEGG Orthology (KO) > Brite Hierarchies > Protein families: signaling and cellular processes > Secretion system
  Transporters > Other transporters > Pores ion channels
  Secretion system > Type V secretion system > Autotransporter-1 (AT-1) family

## Cross-references
  COG: COG3468
  TC: 1.B.12.1.2

## References
  Sansonetti PJ. Microbes and microbial toxins: paradigms for microbial-mucosal interactions III. Shigellosis: from symptoms to molecular pathogenesis. Am J Physiol Gastrointest Liver Physiol 280:G319-23 (2001) doi:10.1152/ajpgi.2001.280.3.G319
  Henderson IR et al. Type V protein secretion pathway: the autotransporter story. Microbiol Mol Biol Rev 68:692-744 (2004) doi:10.1128/MMBR.68.4.692-744.2004
  Ogawa M et al. Escape of intracellular Shigella from autophagy. Science 307:727-31 (2005) doi:10.1126/science.1106036
